MNXR136910: acyl-[acyl-carrier-protein]--udp-n-acetylglucosamine o-acyltransferase

Reaction: UDP-N-acetyl-alpha-D-glucosamine (MNXM1104529) + 3-hydroxyacyl-acp (MNXM8114) = UDP-3-O-[(3R)-3-hydroxytetradecanoyl]-N-acetyl-alpha-D-glucosamine (MNXM1107761) + ACP (MNXM740696)
Not balanced or not checked.
Compounds:
- UDP-N-acetyl-alpha-D-glucosamine (MNXM1104529; chebi:57705), C17H25N3O17P2, charge -2, SMILES CC(=O)N[C@H]1[C@@H](OP(=O)([O-])OP(=O)([O-])OC[C@H]2O[C@@H](N3C=CC(=O)NC3=O)[C@H](O)[C@@H]2O)O[C@H](CO)[C@@H](O)[C@@H]1O
- 3-hydroxyacyl-acp (MNXM8114; seedM:cpd16594)
- UDP-3-O-[(3R)-3-hydroxytetradecanoyl]-N-acetyl-alpha-D-glucosamine (MNXM1107761; chebi:61494), C31H51N3O19P2, charge -2, SMILES CCCCCCCCCCC[C@@H](O)CC(=O)O[C@H]1[C@H](O)[C@@H](CO)O[C@H](OP(=O)([O-])OP(=O)([O-])OC[C@H]2O[C@@H](N3C=CC(=O)NC3=O)[C@H](O)[C@@H]2O)[C@@H]1NC(C)=O
- ACP (MNXM740696; seedM:cpd11493)

The same reaction in each source database:
- ModelSEED rxn12334 (acyl-[acyl-carrier-protein]--udp-n-acetylglucosamine o-acyltransferase; UDPNACETYLGLUCOSAMACYLTRANS-RXN): UDP-N-acetylglucosamine + 3-hydroxyacyl-acp = UDP-3-O-(beta-hydroxymyristoyl)-N-acetylglucosamine + ACP
